EC 5.1.2.2: mandelate racemase (BRENDA) (part 1 of 4)
Reaction: (S)-Mandelate = (R)-mandelate
Class: Isomerases > Racemases and epimerases > Acting on hydroxy acids and derivatives
Synonyms: racemase, mandelate, mandelic acid racemase, MR, mandelate racemase, mdlA
BRENDA pathways: 4-hydroxymandelate degradation; lactate fermentation
KEGG pathways: Aminobenzoate degradation; Microbial metabolism in diverse environments; Pyruvate metabolism
MetaCyc pathways: 4-hydroxymandelate degradation; mandelate degradation I

Protein in Pseudomonas putida: studied in [Neidhart 1990a, Tsou 1990, Ransom 1988, Lin 1988, Whitman 1985, Kenyon 1977, Maggio 1975, Fee 1974a, Fee 1974b, Hegeman 1970a, Sharp 1979, Kenyon 1970, Neidhart 1990b, Neidhart 1991, Powers 1991, Gerlt 1992, Landro 1994, Li 1995, Kallarakal 1995, Stecher 1997, Mitra 1995, ST.Maurice 2000, St Maurice 2002, Burley 2005, Brosseau 2005]; studied in [Bourque 2007, Choi 2007]; the gene is overproduced in Pseudomonas aeruginosa [Neidhart 1988, Tsou 1989]; biotype A, ATCC 12633, this strain is also known as A.3.12 and PRS [Kenyon 1979]; A.3.12 [Hegeman 1970b, Sharp 1977]; mdlA (P11444) (wild type and mutant D270N) [Schafer 1996]; mutant gene H297N overexpressed in Pseudomonas aeruginosa [Landro 1991]; mdlA (P11444) [St Maurice 2004, Garcia-Viloca 2001, Siddiqi 2005, Prat-Resina 2005, Bourque 2008, Narmandakh 2010, Nagar 2011, Lietzan 2012, Nagar 2014, Gu 2014, Gu 2012, Meshach Paul 2017, Nagar 2015a, Nagar 2015b]; ATCC12336 [Strauss 2000]; ATCC 12633 [Goriup 2001, Felfer 2001, Bauer 2001, Felfer 2005]; mdlA (P11444) (i.e. Arthrobacter siderocapsulatus) [Yang 2017]
Reaction and mechanism in Pseudomonas putida: (S)-mandelate = (R)-mandelate (pathway involving a carbanion intermediate) [Lin 1988, Kenyon 1979, Kenyon 1970]; (S)-mandelate = (R)-mandelate (one-base acceptor mechanism, functional asymmetry at the active site) [Whitman 1985]; (S)-mandelate = (R)-mandelate (His297 and Asp270 function together as a catalytic dyad) [Schafer 1996]; (S)-mandelate = (R)-mandelate (enzyme does not catalyze an intermolecular proton transfer to achieve racemization. The enzyme operates via a one-acceptor mechanism, in which the proton abstracted from one stereochemical face of a substrate molecule is returned to the opposite face of the same carbon of the substrate molecule) [Sharp 1977]; (S)-mandelate = (R)-mandelate (reaction proceeds via a two-base mechanism in which Lys166 abstracts the alpha-proton from (S)-mandelate and His297 abstracts the alpha-proton from (R)-mandelate) [Landro 1991]; (S)-mandelate = (R)-mandelate (the enzyme contains two distinct general acid/base catalysts: Lys166 which abstracts the alpha-proton from (S)-mandelate, and His297, which abstracts the alpha-proton from (R)-mandelate) [Landro 1991]; (S)-mandelate = (R)-mandelate (two-base mechanism) [Powers 1991]; (S)-mandelate = (R)-mandelate two-base mechanism in which the conjugate acid of the R-specific base is monoprotic and in which the S-specific base may be an amino group [Gerlt 1992]; (S)-mandelate = (R)-mandelate (free energy profile for racemization) [ST.Maurice 2000]; (S)-mandelate = (R)-mandelate (one pot enantioconvergent synthesis of R-mandelic acid ester from racemic mandelic acid is achieved by a novel aqueous/organic two-phase system with two-enzyme process consisting of (1) lipase-catalyzed enantioselective esterification of racemic mandelic acid in organic solvent and (2) in situ racemization of unreacted isomer, S-mandelic acid in aqueous phase by recombinant mandelate racemase) [Choi 2007]; (S)-mandelate = (R)-mandelate (the enzyme utilizes a two-base mechanism with Lys166 and His297 acting as Broensted acid and base catalysts, respectively, in the R -> S reaction direction. In the S -> R reaction direction, their roles are reversed) [Nagar 2015b]
Natural substrates and products in Pseudomonas putida: D-mandelate -> L-mandelate (first enzyme of pathway of oxidation of D,L-mandelate that permits certain strains of Pseudomonas putida to use mandelate as a sole source of carbon and energy) [Tsou 1990, Kenyon 1979]; D-mandelate -> L-mandelate (strictly inducible enzyme. Inducers: D-mandelate, L-mandelate, benzoylformate) [Kenyon 1979]; D-mandelate -> L-mandelate (inducible enzyme) [Hegeman 1970b]; D-mandelate -> L-mandelate (first enzyme in the bacterial pathway that converts mandelic acid to benzoic acid) [Neidhart 1990b]; D-mandelate <=> L-mandelate [ST.Maurice 2000]; (S)-mandelate <=> (R)-mandelate (catalyzes the Mg2+-dependent 1,1-proton transfer that interconverts the enantiomers, catalysis is done via a two-base mechanism) [Bourque 2008]; (S)-mandelate -> (R)-mandelate [Narmandakh 2010, Nagar 2011, Lietzan 2012, Gu 2012]; (S)-mandelate <=> (R)-mandelate [Meshach Paul 2017]
Substrates and products in Pseudomonas putida: D-mandelate -> L-mandelate [Neidhart 1990a, Tsou 1990, Neidhart 1988, Ransom 1988, Lin 1988, Whitman 1985, Kenyon 1979, Kenyon 1977, Maggio 1975, Fee 1974a, Fee 1974b, Hegeman 1970a, Hegeman 1970b, Schafer 1996, Sharp 1979, Sharp 1977, Kenyon 1970, Tsou 1989, Neidhart 1990b, Landro 1991, Neidhart 1991, Powers 1991, Gerlt 1992, Landro 1994, Li 1995]; D-mandelate -> L-mandelate [Kallarakal 1995, Stecher 1997, Mitra 1995]; p-(bromomethyl)mandelate -> p-(methyl)benzoylformate + Br- (product: i.e. alpha-carboxy-alpha-hydroxy-p-xylylene) [Lin 1988]; not racemized: 4-hydroxy-3-methoxymandelate, 3,4-dihydroxymandelate [Hegeman 1970a]; p-hydroxy-D-mandelate -> p-hydroxy-L-mandelate [Hegeman 1970a]; 4-bromo-D-mandelate -> 4-bromo-L-mandelate [Hegeman 1970b]; 4-chloro-D-mandelate -> 4-chloro-L-mandelate [Hegeman 1970b, Sharp 1977]; 4-hydroxy-D-mandelate -> 4-hydroxy-L-mandelate [Hegeman 1970b]; 4-methoxy-D-mandelate -> 4-methoxy-L-mandelate [Hegeman 1970b]; p-(bromomethyl)mandelate -> p-(methyl)benzoylformate + Br- [Landro 1991]; (S)-2-hydroxy-3-butenoic acid maximal racemization rate is 35% relative to mandelate; products: (R)-2-hydroxy-3-butenoic acid [Gerlt 1992]; (S)-2-hydroxy-3-butenoic acid -> (R)-2-hydroxy-3-butenoic acid [Li 1995]; (R)-mandelate -> (S)-mandelate [ST.Maurice 2000, St Maurice 2002, St Maurice 2004, Burley 2005, Nagar 2014]; (R)-2-naphthylglycolate -> (S)-2-naphthylglycolate [St Maurice 2004]; (S)-vinylglycolate -> (R)-vinylglycolate (two-step quite symmetric process through a dianionic enolic intermediate that is formed after the abstraction of the alpha-protein of vinylglycolate by a basic enzymatic residue and is then reprotonated by another residue) [Garcia-Viloca 2001]; (S)-mandelic acid amide -> (R)-mandelic acid amide (activity is enhanced by an electron-withdrawing substituent in the phenyl moiety) [Goriup 2001]; no activity with phenyl glycine and mandelic acid hydrazide [Goriup 2001]; efficient racemization of 2-hydroxy-2-heteroaryl-acetic acid derivatives. Steric limitations for aryl-substituted mandelate derivatives are elucidated to be particularly striking for o-substituents, whereas m- and p-analogues are freely accepted as well as heteroaryl and naphthyl analogs. The electronic character of substituents is found to play an important role: whereas electron-withdrawing substituents dramatically enhance the racemization rates, electron-donating analogs cause a depletion [Felfer 2001]; (2R)-2-(4-bromophenyl)-2-hydroxyacetamide -> ? (22% of the activity with (R)-mandelate) [Felfer 2005]
Substrates and products in Pseudomonas putida: (2R)-2-furyl(hydroxy)acetic acid -> ? (24% of the activity with (R)-mandelate) [Felfer 2005]; (2R)-2-hydroxy-2-phenylacetamide -> ? (15% of the activity with (R)-mandelate) [Felfer 2005]; (2R)-2-hydroxy-3-(1-H-imidazol-1-yl)propanoic acid -> ? (5.4% of the activity with (R)-mandelate) [Felfer 2005]; (2R)-2-hydroxypentanoic acid -> ? (1% of the activity with (R)-mandelate) [Felfer 2005]; (2R)-3-furyl(hydroxy)acetic acid -> ? (38% of the activity with (R)-mandelate) [Felfer 2005]; (2R)-cyclohex-1-en-1-yl(hydroxy)acetic acid -> ? (50% of the activity with (R)-mandelate) [Felfer 2005]; (2R)-hydroxy(2-naphthyl)acetic acid -> ? (26% of the activity with (R)-mandelate) [Felfer 2005]; (2S)-hydroxy(2-thienyl)acetic acid -> ? (59% of the activity with (R)-mandelate) [Felfer 2005]; (R)-(E)-2-hydroxy-3-pentenoic acid -> ? (36% of the activity with (R)-mandelate) [Felfer 2005]; (R)-(E)-2-hydroxy-4-phenyl-3-butenoic acid -> ? (53% of the activity with (R)-mandelate) [Felfer 2005]; (R)-mandelate <=> (S)-mandelate [Felfer 2005, Bourque 2008]; 2-hydroxybut-3-enoic acid -> ? (35% of the activity with (R)-mandelate) [Felfer 2005]; 4-bromo-(R)-mandelate <=> 4-bromo-(S)-mandelate (376% of the activity with (R)-mandelate) [Felfer 2005]; 4-chloro-(R)-mandelate <=> 4-chloro-(S)-mandelate (326% of the activity with (R)-mandelate) [Felfer 2005]; 4-fluoro-(R)-mandelate <=> 4-fluoro-(S)-mandelate (96% of the activity with (R)-mandelate) [Felfer 2005]; 4-hydroxy-(R)-mandelate <=> 4-hydroxy-(S)-mandelate (45% of the activity with (R)-mandelate) [Felfer 2005]; 4-methoxy-(R)-mandelate <=> 4-methoxy-(S)-mandelate (17% of the activity with (R)-mandelate) [Felfer 2005]; 5-chloro-(R)-mandelate <=> 5-chloro-(S)-mandelate (61% of the activity with (R)-mandelate) [Felfer 2005]; (R)-2-naphthylglycolate <=> (S)-2-naphthylglycolate [Siddiqi 2005, Bourque 2008]; (R)-mandelate <=> (S)-mandelate (wild-type enzyme shows slightly higher affinity for (S)-mandelate than for (R)-mandelate, but catalyzes the turnover of (R)-mandelate slightly more rapidly) [Siddiqi 2005]; (S)-mandelate mechanism; products: (R)-mandelate [Prat-Resina 2005]; S-mandelate -> R-mandelate [Bourque 2007]; (S)-mandelate -> (R)-mandelate [Choi 2007, Nagar 2014]; (R)-2-naphtylglycolate <=> (S)-2-naphthylglycolate [Bourque 2008]; (S)-2-naphthylglycolate <=> (R)-2-naphthylglycolate [Bourque 2008]; (S)-2-naphthylglycolate <=> (R)-2-naphthylglycolate (racemisation) [Bourque 2008]; (S)-mandelate <=> (R)-mandelate [Bourque 2008, Nagar 2015b]
Substrates and products in Pseudomonas putida: (R)-trifluorolactate -> trifluorolactate (racemization) [Nagar 2011]; (S)-trifluorolactate -> (R)-trifluorolactate (racemization) [Nagar 2011]; substrate recognition and binding method, overview. Mandelate racemase from Pseudomonas putida catalyzes the interconversion of the enantiomers of mandelic acid and a variety of aryl- and heteroaryl-substituted mandelate derivatives. beta,gamma-Unsaturation is not an absolute requirement for catalysis and that mandelate racemase can bind and catalyze the racemization of (S)- and (R)-trifluorolactate. The enzyme catalyzes hydrogen-deuterium exchange at the alpha-postion of trifluorolactate [Nagar 2011]; (R)-lactate -> (S)-lactate [Nagar 2014]; (S)-lactate -> (R)-lactate [Nagar 2014]; (S)-trifluorolactate -> (R)-trifluorolactate [Nagar 2014]; mandelate racemase catalyzes the Mg2+-dependent 1,1-proton transfer that interconverts the enantiomers of mandelate [Nagar 2014]; (2R)-2-naphthylglycolate -> (2S)-2-naphthylglycolate (a non-natural substrate) [Gu 2014]; (R)-3-chloromandelate -> (S)-3-chloromandelate (a non-natural substrate) [Gu 2014]; (R)-mandelamide -> (S)-mandelamide (a non-natural substrate) [Gu 2014]; (R)-2-chloromandelate <=> (S)-2-chloromandelate [Yang 2017]; (S)-2-chloromandelate <=> (R)-2-chloromandelate (binding structure) [Yang 2017]; enzyme activity detection in the high-throughput screening method of enzymes involving the racemization of (S)-2-chloromandelate, method evaluation, overview [Yang 2017]; (S)-atrolactate <=> (R)-atrolactate [Nagar 2015b]
Metals and ions in Pseudomonas putida: Co2+ (Mg2+, Mn2+, Ni2+, Co2+ or Fe2+ satisfy the divalent metal ion requirement) [Kenyon 1979]; Co2+ (absolute requirement for a divalent metal ion) [Kenyon 1979, Fee 1974b]; Fe2+ (absolute requirement for a divalent metal ion: Mg2+, Mn2+, Ni2+, Co2+ or Fe2+) [Kenyon 1979]; Mg2+ (Mg2+, Mn2+, Ni2+, Co2+ or Fe2+ satisfy the divalent metal ion requirement) [Kenyon 1979]; Mg2+ (absolute requirement for a divalent metal ion) [Kenyon 1979, Fee 1974b]; Mn2+ (Mg2+, Mn2+, Ni2+, Co2+ or Fe2+ satisfy the divalent metal ion requirement) [Kenyon 1979]; Mn2+ (absolute requirement for a divalent metal ion) [Kenyon 1979, Fee 1974b]; Ni2+ (Mg2+, Mn2+, Ni2+, Co2+ or Fe2+ satisfy the divalent metal ion requirement) [Kenyon 1979]; Ni2+ (absolute requirement for a divalent metal ion) [Kenyon 1979, Fee 1974b]; Mn2+ (enzyme binds 0.9 mol Mn2+ per mol of subunit with a dissociation constant of 0.008 mM. Also six additional Mn2+ bind to the enzyme much more weakly, with a dissociation constant of 1.5 mM) [Maggio 1975]; Co2+ (Km: 0.2 mM) [Fee 1974b]; Mg2+ (Km: 0.02 mM) [Fee 1974b]; Mn2+ (Km: 0.02 mM) [Fee 1974b]; Ni2+ (Km: 0.3 mM) [Fee 1974b]; Divalent metal ions (increase the affinity of the enzyme for the substrate. No absolute requirement) [Hegeman 1970b]; Divalent metal ions the required divalent metal ion is ligated by the carboxyl groups of Asp195, Glu221, and Glu247, which emanate from the carboxy-terminal ends of strands 3, 4 and 5, respectively [Gerlt 1992]; Mg2+ required [Gerlt 1992]; Mg2+ (Km: 0.65 mM for wild-type enzyme and 0.34 mM for mutant enzyme N197A) [ST.Maurice 2000]; Mg2+ (assay with 3.3 mM MgCl2) [Bourque 2007]; Mg2+ (catalysis is Mg2+-dependent) [Bourque 2008]; Mg2+ (Km value for wild-type, 0.34 mM) [Bourque 2008]; Mg2+ (enzymatic reaction is Mg2+-dependent) [Narmandakh 2010]; Mg2+ (dependent on) [Nagar 2011, Lietzan 2012, Gu 2014, Nagar 2015a]; Mg2+ (dependent on, active site bound) [Nagar 2014]; Mg2+ (required) [Yang 2017]
Activators (+) in Pseudomonas putida: sucrose (slight activating effect of sucrose on mutant enzyme efficiency. In presence of polymeric viscosogens poly(ethylene glycol) and Ficoll, no effect on turnover number or the ratio of turnover number and Km-value for the wild-type enzyme is observed) [St Maurice 2002]; the activity of the enzyme immobilized through ionic binding onto DEAE- and TEAE-cellulose is significantly enhanced as compared to the native protein, i.e. 2.7fold and 2.5fold [Strauss 2000]; activation of mandelate racemase via immobilization in lyotropic liquid crystals for biocatalysis in organic solvents: application and modeling [Bauer 2001]; sucrose (higher viscosity by addition of up to 35% sucrose elevates the enzyme activity) [Nagar 2011]
Inhibitors (-) in Pseudomonas putida: (R)-alpha-Phenylglycerate [Whitman 1985]; (S)-alpha-Phenylglycerate [Whitman 1985]; 1-hydroxy-2-naphthoic acid (reversible) [Kenyon 1979]; 3-Hydroxy-2-naphthoic acid (reversible) [Kenyon 1979]; 4-Hydroxycoumarin (reversible) [Kenyon 1979]; Anthranil-3-carboxylic acid (reversible) [Kenyon 1979]; Coumarilic acid (reversible) [Kenyon 1979]; DL-alpha-Phenylglycidate [Kenyon 1979]; EDTA [Kenyon 1979, Hegeman 1970a]; salicylate (reversible) [Kenyon 1979]; alpha-Phenylglycidate (irreversible) [Kenyon 1977]; styrene oxide [Kenyon 1977]; trans-beta-Phenylglycidate (irreversible) [Kenyon 1977]; 3-Hydroxy-2-naphthoic acid (noncompetitive inhibition) [Maggio 1975]; 4-Hydroxycoumarin (noncompetitive) [Maggio 1975]; benzoate (mixed-type inhibition) [Maggio 1975]; DL-alpha-Phenylglycerate (competitive) [Maggio 1975]; naphthoate (mixed-type inhibition) [Maggio 1975]; salicylate (competitive) [Maggio 1975]; DL-alpha-Phenylglycidate (binds at the active site of the enzyme, complete and irreversible inhibition in presence of Mg2+. Both D- and L-mandelate protect from inactivation) [Fee 1974a]; EDTA (activity is fully restored upon addition of certain divalent metal ions. Mg2+ is the most effective, followed by Co2+, Ni2+, Mn2+ and Fe2+) [Fee 1974b]; diphosphate [Hegeman 1970a]; F- [Hegeman 1970a]; no inhibition by p-chloromercuribenzoate [Hegeman 1970a]; phosphate [Hegeman 1970a, Hegeman 1970b]; benzoate (weak) [Hegeman 1970b]; Diphenylacetic acid [Hegeman 1970b]; DL-Atrolactate [Hegeman 1970b]; DL-beta-Phenyllactate [Hegeman 1970b]; iodoacetamide (weak noncompetitive inhibitor) [Hegeman 1970b]; NEM (weak noncompetitive inhibitor) [Hegeman 1970b]; p-chloromercuribenzoate (weak noncompetitive inhibitor) [Hegeman 1970b]; phenylacetate [Hegeman 1970b, ST.Maurice 2000]; Phenylmercaptoacetate [Hegeman 1970b]; Phenyloxyacetate [Hegeman 1970b]; 2-Hydroxybutyrate competitive [Gerlt 1992]; DL-alpha-Phenylglycidate irreversible [Gerlt 1992]; DL-alpha-Phenylglycidate (wild type enzyme and mutant E317Q) [Mitra 1995]; (R)-atrolactate [ST.Maurice 2000]; (R,S)-alpha-hydroxybenzylphosphonate [ST.Maurice 2000, Burley 2005]; (R,S)-methyl-alpha-hydroxybenzylphosphonate [ST.Maurice 2000]; benzohydroxamate [ST.Maurice 2000]; benzoylformate [ST.Maurice 2000]; benzoylhydroxamate [ST.Maurice 2000]; benzoylphosphonate [ST.Maurice 2000]; benzylphosphonate [ST.Maurice 2000]; (R,S)-1-naphthylglycolate (competitive) [St Maurice 2004]; (R,S)-2-naphthylglycolate [St Maurice 2004]
Inhibitors (-) in Pseudomonas putida: 2-naphthohydroxamate [St Maurice 2004]; (R)-2-hydroxybutyrate [Siddiqi 2005]; (R)-2-naphthylglycolate [Siddiqi 2005]; (S)-2-hydroxybutyrate [Siddiqi 2005]; (S)-2-naphthylglycolate [Siddiqi 2005]; (S)-cyclohexylphenylglycolate [Siddiqi 2005]; benzilate [Siddiqi 2005]; diphenylacetate [Siddiqi 2005]; 1,1-diphenyl-1-hydroxymethylphosphonate (modest competitive inhibitor) [Burley 2005]; Cupferron (potent competitive inhibitor) [Bourque 2007]; N-hydroxyformanilide (potent competitive inhibitor, MR can bind either the protonated or deprotonated forms of N-hydroxyformanilide, with a 10fold greater affinity for the latter form) [Bourque 2007]; 2-naphthohydroxamate (competitive inhibition at pH 7.5) [Bourque 2008]; 2-naphtholhydroxamate [Bourque 2008]; benzohydroxamate (a reasonable mimic of the transition state and/or intermediate that chelates the active site divalent metal ion and is bound in a conformation with the phenyl ring coplanar with the hydroxamate moiety, active site binding, structure comparison with bound Cupferron, overview) [Lietzan 2012]; Cupferron (a reasonable mimic of the transition state and/or intermediate that chelates the active site divalent metal ion and is bound in a conformation with the phenyl ring coplanar with the diazeniumdiolate moiety, active site binding, structure comparison with bound benzohydroxamate, overview) [Lietzan 2012]; (R)-lactate [Nagar 2014]; (R,S)-1-hydroxyethylphosphonate (transition state analogue inhibitor) [Nagar 2014]; (R,S)-2,2,2-trifluoro-1-hydroxyethylphosphonate (transition state analogue inhibitor) [Nagar 2014]; (R,S)-alpha-hydroxybenzylphosphonate (transition state analogue inhibitor) [Nagar 2014]; (S)-lactate [Nagar 2014]; 3,3,3-trifluoro-2-hydroxy-2-(trifluoromethyl)-propanoate (a substrate-product analogue and a potent competitive inhibitor with both (R)-mandelate and (R)-trifluorolactate. The inhibitor exhibits a different binding mode with the two trifluoromethyl groups closely packed against the 20s loop and the carboxylate bridging the two active site Broensted acid-base catalysts Lys166 and His297) [Nagar 2014]; alpha-hydroxyisobutyrate (substrate-product analogue inhibitor) [Nagar 2014]; benzilate (a competitive, substrate-product analogue inhibitor) [Nagar 2014]; Tartronate (competitive) [Nagar 2014]; 3-Fluoropyruvate [Nagar 2015a]; 3-hydroxypyruvate (an irreversible, time-dependent inhibitor, causes inactivation of mandelate racemase. Protection from inactivation by the competitive inhibitor benzohydroxamate. 3-Hydroxypyruvate undergoes Schiff-base formation with Lys166 at the active site, followed by formation of an aldehyde/enol(ate) adduct) [Nagar 2015a]
Inhibitors (-) in Pseudomonas putida: benzohydroxamate (competitive inhibitor) [Nagar 2015a]; mesoxalate [Nagar 2015a]; benzohydroxamate (BzH, the enzyme binds the intermediate/transition state analogue inhibitor in an entropy-driven process, consistent with an increased number of hydrophobic interactions, additional specific interactions contribute to binding, detailed kinetics and binding analysis, overview) [Nagar 2015b]
Ki in Pseudomonas putida: 0.0047 mM for (R,S)-alpha-hydroxybenzylphosphonate (25°C, pH 7.5, wild-type enzyme) [ST.Maurice 2000]; 0.0087 mM for (R,S)-alpha-hydroxybenzylphosphonate [ST.Maurice 2000]; 0.0093 mM for benzohydroxamic acid [ST.Maurice 2000]; 0.0117 mM for benzohydroxamate (25°C, pH 7.5, wild-type enzyme) [ST.Maurice 2000]; 0.2 mM for phenylacetate [ST.Maurice 2000]; 0.216 mM for benzohydroxamate (25°C, pH 7.5, mutant enzyme N197A) [ST.Maurice 2000]; 0.238 mM for (R,S)-alpha-hydroxybenzylphosphonate (25°C, pH 7.5, mutant enzyme N197A) [ST.Maurice 2000]; 0.3 mM for benzoylphosphonate [ST.Maurice 2000]; 0.65 mM for benzoylformate [ST.Maurice 2000]; 0.95 mM for (R)-atrolactate (wild-type enzyme) [ST.Maurice 2000]; 0.95 mM for (R)-atrolactate (25°C, pH 7.5, wild-type enzyme) [ST.Maurice 2000]; 3.3 mM for (R)-atrolactate (mutant N197A) [ST.Maurice 2000]; 3.3 mM for (R)-atrolactate (25°C, pH 7.5, mutant enzyme N197A) [ST.Maurice 2000]; 3.5 mM for benzylphosphonate [ST.Maurice 2000]; 5.1 mM for (R,S)-methyl-alpha-hydroxybenzylphosphonate [ST.Maurice 2000]; 0.057 mM for 2-naphthohydroxamate (25°C, pH 7.5) [St Maurice 2004]; 0.52 mM for (R,S)-2-naphthylglycolate (25°C, pH 7.5) [St Maurice 2004]; 1.9 mM for (R,S)-1-naphthylglycolate (25°C, pH 7.5) [St Maurice 2004]; 0.16 mM for (R)-2-naphthylglycolate (mutant enzyme F52W/Y54W) [Siddiqi 2005]; 0.48 mM for (S)-2-naphthylglycolate (mutant enzyme F52W/Y54W) [Siddiqi 2005]; 0.5 mM for (S)-cyclohexylphenylglycolate (wild-type enzyme) [Siddiqi 2005]; 0.67 mM for benzilate (wild-type enzyme) [Siddiqi 2005]; 2-5 mM for (S)-2-naphthylglycolate (wild-type enzyme) [Siddiqi 2005]; 4.5 mM for diphenylacetate (wild-type enzyme) [Siddiqi 2005]; 11.4 mM for (S)-2-hydroxybutyrate (wild-type enzyme) [Siddiqi 2005]; 17.3 mM for (R)-2-hydroxybutyrate (wild-type enzyme) [Siddiqi 2005]; 33 mM for (R)-2-naphthylglycolate (wild-type enzyme) [Siddiqi 2005]; 45 mM for benzilate (mutant enzyme F52W/Y54W) [Siddiqi 2005]; 71 mM for (S)-2-hydroxybutyrate (mutant enzyme F52W/Y54W) [Siddiqi 2005]; 98 mM for (R)-2-hydroxybutyrate (mutant enzyme F52W/Y54W) [Siddiqi 2005]; 0.0047 mM for (R,S)-alpha-hydroxybenzylphosphonate [Burley 2005]; 0.00591 mM for 1,1-diphenyl-1-hydroxymethylphosphonate (pH 6.3) [Burley 2005]; 0.00693 mM for 1,1-diphenyl-1-hydroxymethylphosphonate (pH 8.7) [Burley 2005]; 1.41 mM for 1,1-diphenyl-1-hydroxymethylphosphonate (pH 7.5) [Burley 2005]; 0.00267 mM for Cupferron [Bourque 2007]; 0.00279 mM for N-hydroxyformanilide [Bourque 2007]
Ki in Pseudomonas putida: 0.023 mM for 2-naphthohydroxamate (wild-type, 20 mM Mg2+, pH 7.5) [Bourque 2008]; 0.023 mM for 2-naphtholhydroxamate (wild-type, pH 7.5, 25°C, presence of 20 mM Mg2+) [Bourque 2008]; 0.027 mM for 2-naphtholhydroxamate (wild-type, pH 7.5, 25°C) [Bourque 2008]; 0.027 mM for 2-naphthohydroxamate (wild-type, 3.3 mM Mg2+, pH 7.5) [Bourque 2008]; 0.035 mM for 2-naphthohydroxamate (mutant V29L, 3.3 mM Mg2+, pH 7.5) [Bourque 2008]; 0.035 mM for 2-naphtholhydroxamate (mutant V29L, pH 7.5, 25°C) [Bourque 2008]; 0.112 mM for 2-naphtholhydroxamate (mutant V22I/V29L, pH 7.5, 25°C, presence of 20 mM Mg2+) [Bourque 2008]; 0.112 mM for 2-naphthohydroxamate (mutant V29I/V29I, 20 mM Mg2+, pH 7.5) [Bourque 2008]; 0.19 mM for 2-naphthohydroxamate (mutant V22I, 3.3 mM Mg2+, pH 7.5) [Bourque 2008]; 0.19 mM for 2-naphtholhydroxamate (mutant V22I, pH 7.5, 25°C, presence of 20 mM Mg2+) [Bourque 2008]; 0.0047 mM for (R,S)-alpha-hydroxybenzylphosphonate (pH 7.5, 25°C, recombinant wild-type enzyme) [Nagar 2014]; 0.027 mM for 3,3,3-trifluoro-2-hydroxy-2-(trifluoromethyl)-propanoate (pH 7.5, 25°C, recombinant wild-type enzyme) [Nagar 2014]; 0.67 mM for benzilate (pH 7.5, 25°C, recombinant wild-type enzyme) [Nagar 2014]; 0.67 mM for (R,S)-2,2,2-trifluoro-1-hydroxyethylphosphonate (pH 7.5, 25°C, recombinant wild-type enzyme) [Nagar 2014]; 1.8 mM for Tartronate (pH 7.5, 25°C, recombinant wild-type enzyme) [Nagar 2014]; 5.5 mM for alpha-hydroxyisobutyrate (pH 7.5, 25°C, recombinant wild-type enzyme) [Nagar 2014]; 26.1 mM for (S)-lactate (pH 7.5, 25°C, recombinant wild-type enzyme) [Nagar 2014]; 32 mM for (R)-lactate (pH 7.5, 25°C, recombinant wild-type enzyme) [Nagar 2014]; 40.2 mM for (R,S)-1-hydroxyethylphosphonate (pH 7.5, 25°C, recombinant wild-type enzyme) [Nagar 2014]; 1.3 mM for 3-Fluoropyruvate (pH and temperature not specified in the publication) [Nagar 2015a]; 1.8 mM for mesoxalate (pH and temperature not specified in the publication) [Nagar 2015a]

References:
[Neidhart 1990a] Neidhart, D.J.; Kenyon, G.L.; Gerlt, J.A.; Petsko, G.A. Mandelate racemase and muconate lactonizing enzyme are mechanistically distinct and structurally homologous (1990), Nature, 347, 692-694.
[Tsou 1990] Tsou, A.Y.; Ransom, S.C.; Gerlt, J.A.; Buechter, D.D.; Babbitt, P.C.; Kenyon, G.L. Mandelate pathway of Pseudomonas putida: sequence relationships involving mandelate racemase, (S)-mandelate dehydrogenase, and benzoylformate decarboxylase and expression of benzoylformate decarboxylase in Escherichia coli (1990), Biochemistry, 29, 9856-9862.
[Neidhart 1988] Neidhart, D.J.; Powers, V.M.; Kenyon, G.L.; Tsou, A.Y.; Ransom, S.C.; Gerlt, J.A.; Petsko, G.A. Preliminary X-ray data on crystals of mandelate racemase (1988), J. Biol. Chem., 263, 9268-9270.
[Ransom 1988] Ransom, S.C.; Gerlt, J.A.; Powers, V.M.; Kenyon, G.L. Cloning, DNA sequence analysis, and expression in Escherichia coli of the gene for mandelate racemase from Pseudomonas putida (1988), Biochemistry, 27, 540-545.
[Lin 1988] Lin, D.T.; Powers, V.M.; Reynolds, L.J.; Whitman, C.P.; Kozarich, J.W.; Kenyon, G.L. Evidence for the generation of alpha-carboxy-alpha-hydroxy-p-xylylene from p-(bromomethyl)mandelate by mandelate racemase (1988), J. Am. Chem. Soc., 110, 323-324.
[Whitman 1985] Whitman, C.P.; Hegeman, G.D.; Cleland, W.W.; Kenyon, G.L. Symmetry and asymmetry in mandelate racemase catalysis (1985), Biochemistry, 24, 3936-3942.
[Kenyon 1979] Kenyon, G.L.; Hegeman, G.D. Mandelate racemase (1979), Adv. Enzymol. Relat. Areas Mol. Biol., 50, 325-360.
[Kenyon 1977] Kenyon, G.L.; Hegeman, G.D. Mandelate racemase (1977), Methods Enzymol., 46, 541-548.
[Maggio 1975] Maggio, E.T.; Kenyon, G.L.; Mildvan, A.S.; Hegeman, G.D. Mandelate racemase from Pseudomonas putida. Magnetic resonance and kinetic studies of the mechanism of catalysis (1975), Biochemistry, 14, 1131-1139.
[Fee 1974a] Fee, J.A.; Hegeman, G.D.; Kenyon, G.L. Mandelate racemase from Pseudomonas putida. Affinity labeling of the enzyme by D,L-alpha-phenylglycidate in the presence of magnesium ion (1974), Biochemistry, 13, 2533-2538.
[Fee 1974b] Fee, J.A.; Hegeman, G.D.; Kenyon, G.L. Mandelate racemase from pseudomonas putida. Subunit composition and absolute divalent metal ion requirement (1974), Biochemistry, 13, 2528-2532.
[Hegeman 1970a] Hegeman, G.D. Mandelate racemase (Pseudomonas putida) (1970), Methods Enzymol., 17, 670-674.
[Hegeman 1970b] Hegeman, G.D.; Rosenberg, E.Y.; Kenyon, G.L. Mandelic acid racemase from Pseudomonas putida. Purification and properties of the enzyme (1970), Biochemistry, 9, 4029-4036.
[Schafer 1996] Schafer, S.L.; Barrett, W.C.; Kallarakal, A.T.; Mitra, B.; Kozarich, J.W.; Gerlt, J.A. Mechanism of the reaction catalyzed by mandelate racemase: structure and mechanistic properties of the D270N mutant (1996), Biochemistry, 35, 5662-5669.
[Sharp 1979] Sharp, T.R.; Hegeman, G.D.; Kenyon, G.L. A direct kinetic assay for mandelate racemase using circular dichroic measurements (1979), Anal. Biochem., 94, 329-334.
[Sharp 1977] Sharp, T.R.; Hegeman, G.D.; Kenyon, G.L. Mandelate racemase from Pseudomonas putida. Absence of detectable intermolecular proton transfer accompanying racemization (1977), Biochemistry, 16, 1123-1128.
[Kenyon 1970] Kenyon, G.L.; Hegeman, G.D. Mandelic acid racemase from Pseudomonas putida. Evidence favoring a carbanion intermediate in the mechanism of action (1970), Biochemistry, 9, 4036-4043.
[Tsou 1989] Tsou, A.Y.; Ransom, S.C.; Gerlt, J.A.; Powers, V.M.; Kenyon, G.L. Selection and characterization of a mutant of the cloned gene for mandelate racemase that confers resistance to an affinity label by greatly enhanced production of enzyme (1989), Biochemistry, 28, 969-975.
[Neidhart 1990b] Neidhart, D.C.; Howell, P.L.; Petsko, G.A.; Gerlt, J.A.; Kozarich, J.W.; Powers, V.M.; Kenyon, G.L. Restructuring catalysis in the mandelate pathway (1990), Biochem. Soc. Symp., 57, 135-141.
[Landro 1991] Landro, J.A.; Kallarakal, A.T.; Ransom, S.C.; Gerlt, J.A.; Kozarich, J.W.; Neidhart, D.J.; Kenyon, G.L. Mechanism of the reaction catalyzed by mandelate racemase. 3. Asymmetry in reactions catalyzed by the H297N mutant (1991), Biochemistry, 30, 9274-9281.
[Neidhart 1991] Neidhart, D.J.; Howell, P.L.; Petsko, G.A.; Powers, V.M.; Li, R.; Kenyon, G.L.; Gerlt, J.A. Mechanism of the reaction catalyzed by mandelate racemase. 2. Crystal structure of mandelate racemase at 2.5-A resolution: identification of the active site and possible catalytic residues (1991), Biochemistry, 30, 9264-9273.
[Powers 1991] Powers, V.M.; Koo, C.W.; Kenyon, G.L.; Gerlt, J.A.; Kozarich, J.W. Mechanism of the reaction catalyzed by mandelate racemase. 1. Chemical and kinetic evidence for a two-base mechanism (1991), Biochemistry, 30, 9255-9263.
[Gerlt 1992] Gerlt, J.A.; Kenyon, G.L.; Kozarich, J.W.; Neidhart, D.J.; Petsko, G.A.; Powers, V.M. Mandelate racemase and class-related enzymes (1992), Curr. Opin. Struct. Biol., 2, 736-742.
[Landro 1994] Landro, J.A.; Gerlt, J.A.; Kozarich, J.W.; Koo, C.W.; Shah, V.J.; Kenyon, G.L.; Neidhart, D.J.; Fujita, S.; Petsko, G.A. The role of lysine 166 in the mechanism of mandelate racemase from Pseudomonas putida: mechanistic and crystallographic evidence for stereospecific alkylation by (R)-alpha-phenylglycidate (1994), Biochemistry, 33, 635-643.
[Li 1995] Li, R.; Powers, V.M.; Kozarich, J.W.; Kenyon, G.L. Racemization of vinylglycolate catalyzed by mandelate racemase (1995), J. Org. Chem., 60, 3347-3351.
[Kallarakal 1995] Kallarakal, A.T.; Mitra, B.; Kozarich, J.W.; Gerlt, J.A.; Clifton, J.G.; Petsko, G.A.; Kenyon, G.L. Mechanism of the reaction catalyzed by mandelate racemase: structure and mechanistic properties of the K166R mutant (1995), Biochemistry, 34, 2788-2797.
[Stecher 1997] Stecher, H.; Felfer, U.; Faber, K. Large-scale production of mandelate racemase by Pseudomonas putida ATCC 12633: optimization of enzyme induction and development of a stable crude enzyme preparation (1997), J. Biotechnol., 56, 33-40.
[Mitra 1995] Mitra, B.; Kallarakal, A.T.; Kozarich, J.W.; Gerlt, J.A.; Clifton, J.G.; Petsko, G.A.; Kenyon, G.L. Mechanism of the reaction catalyzed by mandelate racemase: importance of electrophilic catalysis by glutamic acid 317 (1995), Biochemistry, 34, 2777-2787.
[ST.Maurice 2000] ST.Maurice, M.; Bearne, S.L. Reaction intermediate analogues for mandelate racemase: interaction between Asn 197 and the alpha-hydroxyl of the substrate promotes catalysis (2000), Biochemistry, 39, 13324-13335.
[St Maurice 2002] St Maurice, M.; Bearne, S.L. Kinetics and thermodynamics of mandelate racemase catalysis (2002), Biochemistry, 41, 4048-4058.
[St Maurice 2004] St Maurice, M.; Bearne, S.L. Hydrophobic nature of the active site of mandelate racemase (2004), Biochemistry, 43, 2524-2532.
[Strauss 2000] Strauss, U.T.; Kandelbauer, A.; Faber, K. Stabilization and activity-enhancement of mandelate racemase from Pseudomonas putida ATCC 12336 by immobilization (2000), Biotechnol. Lett., 22, 515-520.
[Garcia-Viloca 2001] Garcia-Viloca, M.; Gonzalez-Lafont, A.; Lluch, J.M. A QM/MM study of the racemization of vinylglycolate catalyzed by mandelate racemase enzyme (2001), J. Am. Chem. Soc., 123, 709-721.
[Goriup 2001] Goriup, M.; Strauss, U.T.; Felfer, U.; Kroutil, W.; Faber, K. Substrate spectrum of mandelate racemase. Part 1: Variation of the a-hydroxy acid moiety (2001), J. Mol. Catal. B, 15, 207-211.
[Felfer 2001] Felfer, U.; Strauss, U.T.; Kroutil, W.; Fabian, W.M.F.; Faber, K. Substrate spectrum of mandelate racemase. Part 2. (Hetero)-aryl-substituted mandelate derivatives and modulation of activity (2001), J. Mol. Catal. B, 15, 213-222.
[Bauer 2001] Bauer, C.; Boy, M.; Faber, K.; Felfer, U.; Voss, H. Activation of mandelate racemase via immobilization in lyotropic liquid crystals for biocatalysis in organic solvents: application and modeling (2001), J. Mol. Catal. B, 16, 91-100.
[Felfer 2005] Felfer, U.; Goriup, M.; Koegl, M.F.; Wagner, U.; Larissegger-Schnell, B.; Faber, K.; Kroutil, W. The substrate spectrum of mandelate racemase: Minimum structural requirements for substrates and substrate model (2005), Adv. Synth. Catal., 347, 951-961.
[Siddiqi 2005] Siddiqi, F.; Bourque, J.R.; Jiang, H.; Gardner, M.; St Maurice, M.; Blouin, C.; Bearne, S.L. Perturbing the hydrophobic pocket of mandelate racemase to probe phenyl motion during catalysis (2005), Biochemistry, 44, 9013-9021.
[Burley 2005] Burley, R.K.; Bearne, S.L. Inhibition of mandelate racemase by the substrate-intermediate-product analogue 1,1-diphenyl-1-hydroxymethylphosphonate (2005), Bioorg. Med. Chem. Lett., 15, 4342-4344.
[Brosseau 2005] Brosseau, C.L.; St.Maurice, M.; Bearne, S.L.; Roscoe, S.G. Electrochemical quartz crystal nanobalance (EQCN) studies of the adsorption behaviour of an enzyme, mandelate racemase, and its substrate, mandelic acid, on Pt (2005), Electrochim. Acta, 50, 1289-1297.
[Prat-Resina 2005] Prat-Resina, X.; Gonzalez-Lafont, A.; Lluch, J.M. Reaction mechanism of the mandelate anion racemization catalyzed by mandelate racemase enzyme: A QM/MM Molecular Dynamics Free Energy Study (2005), J. Phys. Chem. B, 109, 21089-21101.
[Bourque 2007] Bourque, J.R.; Burley, R.K.; Bearne, S.L. Intermediate analogue inhibitors of mandelate racemase: N-Hydroxyformanilide and cupferron (2007), Bioorg. Med. Chem. Lett., 17, 105-108.
[Choi 2007] Choi, W.J.; Lee, K.Y.; Kang, S.H.; Lee, S.B. Biocatalytic enantioconvergent separation of racemic mandelic acid (2007), Sep. Purif. Technol., 53, 178-182.
[Bourque 2008] Bourque, J.R.; Bearne, S.L. Mutational analysis of the active site flap (20s loop) of mandelate racemase (2008), Biochemistry, 47, 566-578.
[Narmandakh 2010] Narmandakh, A.; Bearne, S.L. Purification of recombinant mandelate racemase: improved catalytic activity (2010), Protein Expr. Purif., 69, 39-46.
[Nagar 2011] Nagar, M.; Narmandakh, A.; Khalak, Y.; Bearne, S.L. Redefining the minimal substrate tolerance of mandelate racemase. Racemization of trifluorolactate (2011), Biochemistry, 50, 8846-8852.
[Lietzan 2012] Lietzan, A.D.; Nagar, M.; Pellmann, E.A.; Bourque, J.R.; Bearne, S.L.; St Maurice, M. Structure of mandelate racemase with bound intermediate analogues benzohydroxamate and cupferron (2012), Biochemistry, 51, 1160-1170.
[Nagar 2014] Nagar, M.; Lietzan, A.D.; St Maurice, M.; Bearne, S.L. Potent inhibition of mandelate racemase by a fluorinated substrate-product analogue with a novel binding mode (2014), Biochemistry, 53, 1169-1178.
[Gu 2014] Gu, J.; Liu, M.; Guo, F.; Xie, W.; Lu, W.; Ye, L.; Chen, Z.; Yuan, S.; Yu, H. Virtual screening of mandelate racemase mutants with enhanced activity based on binding energy in the transition state (2014), Enzyme Microb. Technol., 55, 121-127.
[Gu 2012] Gu, J.; Yu, H. The role of residue S139 of mandelate racemase: synergistic effect of S139 and E317 on transition state stabilization (2012), J. Biomol. Struct. Dyn., 30, 585-593.
[Meshach Paul 2017] Meshach Paul, D.; Chadah, T.; Senthilkumar, B.; Sethumadhavan, R.; Rajasekaran, R. Structural distortions due to missense mutations in human formylglycine-generating enzyme leading to multiple sulfatase deficiency (2017), J. Biomol. Struct. Dyn., 36, 3575-3585.
[Yang 2017] Yang, C.; Ye, L.; Gu, J.; Yang, X.; Li, A.; Yu, H. Directed evolution of mandelate racemase by a novel high-throughput screening method (2017), Appl. Microbiol. Biotechnol., 101, 1063-1072 .
[Nagar 2015a] Nagar, M.; Wyatt, B.N.; St Maurice, M.; Bearne, S.L. Inactivation of mandelate racemase by 3-hydroxypyruvate reveals a potential mechanistic link between enzyme superfamilies (2015), Biochemistry, 54, 2747-2757 .
[Nagar 2015b] Nagar, M.; Bearne, S.L. An additional role for the Broensted acid-base catalysts of mandelate racemase in transition state stabilization (2015), Biochemistry, 54, 6743-6752 .